Pathway: IMP biosynthesis via de novo pathway
Organism: Marinomonas sp. (strain MWYL1)

Class: Purine metabolism

Sub-pathway: 5-amino-1-(5-phospho-D-ribosyl)imidazole-4-carboxamide from 5-amino-1-(5-phospho-D-ribosyl)imidazole-4-carboxylate
Step 1 of 2: Phosphoribosylaminoimidazole-succinocarboxamide synthase, gene purC (Mmwyl1_2145), UniProt A6VX88, EC 6.3.2.6
  5-amino-1-(5-phospho-D-ribosyl)imidazole-4-carboxylate + L-aspartate + ATP = (2S)-2-[5-amino-1-(5-phospho-beta-D-ribosyl)imidazole-4-carboxamido]succinate + ADP + phosphate + 2 H(+) [RHEA:22628]
  Evidence for the pathway: by sequence model
